Kinase: Tyro3 (TYRO3 protein tyrosine kinase 3)
Organism: Mus musculus
Source: PhosphoSitePlus kinase-substrate dataset
Notation: residue and position, then seven residues on each side, with modifiable residues in lower case

Substrates (1):
- Tyro3 (TYRO3 protein tyrosine kinase 3): Y756 EEVYDLMyQCWSADP in PK_Tyr_Ser-Thr (in vivo); Y723 MTRGQTPyAGIENAE in PK_Tyr_Ser-Thr (in vivo)
